A compound

## Properties
* Formula: C21H31NO2
* Exact mass: 329.2355
* Mol weight: 329.4763

This compound is 17beta-Acetamidoandrost-4-en-3-one.
KEGG compound C15149

## Cross-references
* CAS: 1865-62-9
* PubChem: 17396146
* ChEBI: 79667
* NIKKAJI: J2.793.136G
